THOC5 (THO complex subunit 5)
Homo sapiens, CollecTRI2

Regulator class: candidate transcription cofactor
Content: signed links from curated resources and from text mining of abstracts (ExTRI2); counts in brackets are statements of an increase or a decrease

Activated targets (15):
- ABCG8 (ATP binding cassette subfamily G member 8): ExTRI2; PMID 24023261
- APOA1 (apolipoprotein A1): ExTRI2; PMID 24023261
- ASCL2 (achaete-scute family bHLH transcription factor 2): ExTRI2; PMID 24267292
- CEBPB (CCAAT enhancer binding protein beta): ExTRI2 (3 up, 0 down); PMID 19015024, 16909111
- DTD2 (D-aminoacyl-tRNA deacylase 2): ExTRI2; PMID 26549021
- FOS (Fos proto-oncogene, AP-1 transcription factor subunit): ExTRI2; PMID 35688054
- GAB2 (GRB2 associated binding protein 2): ExTRI2; PMID 19015024
- NANOG (Nanog homeobox): ExTRI2; PMID 34708581
- NFATC1 (nuclear factor of activated T cells 1): ExTRI2; PMID 35688054
- SCARB1 (scavenger receptor class B member 1): ExTRI2; PMID 24023261
- SOX2 (SRY-box transcription factor 2): ExTRI2; PMID 34708581
- SOX9 (SRY-box transcription factor 9): ExTRI2; PMID 24267292
- SPI1 (Spi-1 proto-oncogene): ExTRI2; PMID 19015024
- THOC1 (THO complex subunit 1): ExTRI2; PMID 20051105
- TMED10 (transmembrane p24 trafficking protein 10): ExTRI2; PMID 26549021

Repressed targets (4):
- CEBPA (CCAAT enhancer binding protein alpha): ExTRI2 (2 up, 2 down); PMID 19015024, 16909111
- TMBIM4 (transmembrane BAX inhibitor motif containing 4): ExTRI2; PMID 26549021
- ETS1 (ETS proto-oncogene 1, transcription factor): ExTRI2; PMID 24157873
- ERG (ETS transcription factor ERG): ExTRI2; PMID 24157873

Targets with no sign in the literature, given a positive sign by the database's default rules (7):
- HSPA1A (heat shock protein family A (Hsp70) member 1A): ExTRI2; PMID 30721563
- HSPA4 (heat shock protein family A (Hsp70) member 4): ExTRI2; PMID 19165146, 30721563
- ID1 (inhibitor of DNA binding 1): ExTRI2; PMID 25274738
- ID3 (inhibitor of DNA binding 3): ExTRI2; PMID 25274738
- MYC (MYC proto-oncogene, bHLH transcription factor): ExTRI2; PMID 26919114
- PTGS2 (prostaglandin-endoperoxide synthase 2): ExTRI2; PMID 24267292
- WNT11 (Wnt family member 11): ExTRI2; PMID 25274738
